Drug: Eszopiclone (JAN/USP/INN)
KEGG drug D02624
Also called: Estorra (TN); Lunesta (TN)

## Properties
Formula: C17H17ClN6O3
Exact mass: 388.1051
Mol weight: 388.81

## Efficacy
Sedative-hypnotic

## Diseases
Insomnia

## Pathways of the targets
Neuroactive ligand-receptor interaction (hsa04080)
GABAergic synapse (hsa04727)

## Metabolism
Enzyme: CYP3A4; CYP2E1

## Class
Neuropsychiatric agent
DG01836  Non-benzodiazepine sedative-hypnotics
DG03202  Hypnotic
DG01567  GABA-A receptor agonist
Metabolizing enzyme substrate
DG02855  CYP2E1 substrate
DG01633  CYP3A/CYP3A4 substrate
DG02913  CYP3A4 substrate

## Products
ESZOPICLONE (A-S Medication Solutions), ESZOPICLONE (A-S Medication Solutions), ESZOPICLONE (A-S Medication Solutions), ESZOPICLONE (A-S Medication Solutions), ESZOPICLONE (Advanced Rx Pharmacy of Tennessee), ESZOPICLONE (Advanced Rx Pharmacy of Tennessee), ESZOPICLONE (Advanced Rx of Tennessee), ESZOPICLONE (Advanced Rx of Tennessee), ESZOPICLONE (Advanced Rx of Tennessee), ESZOPICLONE (Advanced Rx of Tennessee), ESZOPICLONE (Advanced Rx of Tennessee), ESZOPICLONE (Advanced Rx of Tennessee), ESZOPICLONE (Advanced Rx of Tennessee), ESZOPICLONE (Advanced Rx of Tennessee), ESZOPICLONE (Aphena Pharma Solutions - Tennessee), ESZOPICLONE (Asclemed USA), ESZOPICLONE (Asclemed USA), ESZOPICLONE (Aurobindo Pharma Limited), ESZOPICLONE (Bionpharma), ESZOPICLONE (Bryant Ranch Prepack), ESZOPICLONE (Bryant Ranch Prepack), ESZOPICLONE (Bryant Ranch Prepack), ESZOPICLONE (Bryant Ranch Prepack), ESZOPICLONE (Bryant Ranch Prepack), ESZOPICLONE (Camber Pharmaceuticals), ESZOPICLONE (DIRECT RX), ESZOPICLONE (DIRECT RX), ESZOPICLONE (Dr. Reddy's Laboratories Limited), ESZOPICLONE (Glenmark Pharmaceuticals Inc. USA), ESZOPICLONE (Golden State Medical Supply), ESZOPICLONE (Lake Erie Medical DBA Quality Care Products LLC), ESZOPICLONE (Lupin Pharmaceuticals), ESZOPICLONE (Macleods Pharmaceuticals Limited), ESZOPICLONE (Mylan Pharmaceuticals), ESZOPICLONE (NuCare Pharmaceuticals), ESZOPICLONE (NuCarePharmaceuticals), ESZOPICLONE (PD-Rx Pharmaceuticals), ESZOPICLONE (PD-Rx Pharmaceuticals), ESZOPICLONE (Preferred Pharmaceuticals), ESZOPICLONE (Preferred Pharmaceuticals), ESZOPICLONE (Preferred Pharmaceuticals), ESZOPICLONE (Preferred Pharmaceuticals), ESZOPICLONE (Preferred Pharmaceuticals), ESZOPICLONE (Proficient Rx LP), ESZOPICLONE (Proficient Rx LP), ESZOPICLONE (Proficient Rx LP), ESZOPICLONE (Proficient Rx LP), ESZOPICLONE (Proficient Rx LP), ESZOPICLONE (Proficient Rx LP), ESZOPICLONE (Proficient Rx LP), ESZOPICLONE (Proficient Rx LP), ESZOPICLONE (Proficient Rx LP), ESZOPICLONE (Proficient Rx LP), ESZOPICLONE (Quality Care Products LLC), ESZOPICLONE (Quality Care Products LLC), ESZOPICLONE (REMEDYREPACK), ESZOPICLONE (REMEDYREPACK), ESZOPICLONE (REMEDYREPACK), ESZOPICLONE (REMEDYREPACK), ESZOPICLONE (St Mary's Medical Park Phcy), ESZOPICLONE (Sun Pharmaceutical Industries), ESZOPICLONE (Teva Pharmaceuticals USA)

## Classification
Anatomical Therapeutic Chemical (ATC) classification > N NERVOUS SYSTEM > N05 PSYCHOLEPTICS > N05C HYPNOTICS AND SEDATIVES > N05CF Benzodiazepine related drugs > N05CF04 Eszopiclone
USP drug classification > Sleep Disorder Agents > Sleep Promoting Agents > GABA Receptor Complexes > Eszopiclone
Therapeutic category of drugs in Japan > 1  Agents affecting nervous system and sensory organs > 11  Agents affecting central nervous system > 112  Hypnotics and sedatives, anxiolytics > 1129  Others
Drug groups > Neuropsychiatric agent > DG01836  Non-benzodiazepine sedative-hypnotics
Drug groups > Neuropsychiatric agent > DG03202  Hypnotic
Drug groups > Neuropsychiatric agent > DG01567  GABA-A receptor agonist
Drug groups > Metabolizing enzyme substrate > DG02855  CYP2E1 substrate
Drug groups > Metabolizing enzyme substrate > DG01633  CYP3A/CYP3A4 substrate > DG02913  CYP3A4 substrate
Drug classes > Neuropsychiatric agent > DG03202  Hypnotic
Target-based classification of drugs > Ion channels > Ligand-gated ion channels > GABA (ionotropic) > GABR
New drug approvals in the USA [br08319.html] > New molecular entities and new therapeutic biological products
New drug approvals in Japan [br08318.html] > Drugs with new active ingredients
New drug approvals in the USA, Europe and Japan [br08328.html] > Approval dates by FDA, EMA and PMDA
Drug metabolizing enzymes and transporters [br08309.html] > Drug metabolizing enzymes

## Comment
See Zopiclone
Therapeutic category: 1129
ATC code: N05CF04
Product: D02624<JP/US>

## Cross-references
CAS: 138729-47-2
PubChem: 17396794
ChEBI: 53760
LigandBox: D02624
